20-oxoleukotriene E4 (Homo sapiens): relations recorded in Recon X
Pathway Commons derived these pairs by rule from the database's reactions. Any PMIDs belong to those reactions, and may not test the pair.

20-oxoleukotriene E4 is produced from 20-carboxyleukotriene E4 [PMID 12054595]; leukotriene E4(1-) [PMID 12054595].
20-oxoleukotriene E4 is used to produce 20-carboxyleukotriene E4 [PMID 12054595]; leukotriene E4(1-) [PMID 12054595].